MNXR114390: S-adenosyl-3-(methylsulfanyl)propylamine:norspermine 3-aminopropyltransferase

Reaction: S-methyl-5'-thioadenosine + 2 H(+) + caldopentamine = S-adenosyl 3-(methylsulfanyl)propylamine + norspermine
Mass and charge balanced.
Compounds:
- S-methyl-5'-thioadenosine (MNXM1101977; chebi:17509), C11H15N5O3S, charge 0, SMILES CSC[C@H]1O[C@@H](N2C=NC3=C2N=CN=C3N)[C@H](O)[C@@H]1O
- H(+) (MNXM1; mnx:PROTON), H, charge 1, SMILES [H+]
- caldopentamine (MNXM45250; chebi:82769), C12H35N5, charge 4, SMILES NCCC[NH2+]CCC[NH2+]CCC[NH2+]CCC[NH3+]
- S-adenosyl 3-(methylsulfanyl)propylamine (MNXM1103325; chebi:57443), C14H24N6O3S, charge 2, SMILES C[S+](CCC[NH3+])C[C@H]1O[C@@H](N2C=NC3=C(N)N=CN=C32)[C@H](O)[C@@H]1O
- norspermine (MNXM6079; chebi:58704), C9H28N4, charge 4, SMILES [NH3+]CCC[NH2+]CCC[NH2+]CCC[NH3+]
EC numbers: 2.5.1.127 (caldopentamine synthase)

The same reaction in each source database:
- KEGG R11089 (S-adenosyl-3-(methylsulfanyl)propylamine:norspermine 3-aminopropyltransferase): S-Adenosylmethioninamine + Norspermine <=> 5'-Methylthioadenosine + Caldopentamine + H+
- MetaCyc RXN-15699: S-adenosyl 3-(methylsulfanyl)propylamine + norspermine => S-methyl-5'-thioadenosine + caldopentamine + H+
- Rhea 42868: norspermine + S-adenosyl 3-(methylsulfanyl)propylamine = caldopentamine + S-methyl-5'-thioadenosine + 2 H(+)
- ModelSEED rxn46744: S-Adenosylmethioninamine + 1,5,9,13-tetraazatridecane = H+ + 5-Methylthioadenosine + N-(3-aminopropyl)-N'-(3-((3-aminopropyl)amino)propyl)-1,3-propanediamine
